Relations between molecules in a Saccharomyces cerevisiae pathway from KEGG.
Pathway Commons derived these pairs by rule from the database's reactions. Any PMIDs belong to those reactions, and may not test the pair.

oxaloacetic acid is consumed under control of MDH1.
(S)-malic acid is consumed under control of MDH1 [PMID 9792106, 16740313].
Each of H+, carbon dioxide, NADH is used to produce formic acid.
oxaloacetic acid is used to produce (S)-malic acid [PMID 9792106, 16740313].
formic acid is used to produce H+, NADH, carbon dioxide.
(S)-malic acid is used to produce oxaloacetic acid [PMID 9792106, 16740313].
MDH1 controls production of oxaloacetic acid [PMID 9792106, 16740313]; (S)-malic acid.
H+ reacts with carbon dioxide.
carbon dioxide reacts with NADH.

Genes (1): MDH1
Small molecules (6): (S)-malic acid; H+; NADH; carbon dioxide; formic acid; oxaloacetic acid

Pathway: Glyoxylate and dicarboxylate metabolism
Linked maps: Citrate cycle (TCA cycle); Glycine, serine and threonine metabolism; Nitrogen metabolism; Purine metabolism; Pyruvate metabolism